Mechanism of progesterone action in the brain
Non-genomic mechanisms of progesterone action in the brain. Meharvan Singh, et al. Front Neurosci. 2013;7:159. PMC3776940, F1

Mechanism of progesterone action in the brain. This figure provides a conceptual overview of how progesterone can elicit both genomic and non-genomic effects that impact its protective effects on the brain, and exemplifies how activation of complementary signaling cascades may be required for progesterone to fully elicit its effects. Using BDNF and two members of the ERK/MAPK family as paradigmatic examples of key mediators of progesterone-induced neuroprotection, this diagram underscores the fact that the protective effects of progesterone cannot be elicited by one signaling pathway alone, but rather, require complementary activation of multiple signaling pathways. In this example, the induction of BDNF synthesis requires the PR operating through its classical, genomic mechanism of action. However, such synthesis may not be meaningful unless the cellular content of BDNF can be secreted, leading in turn to the activation of its cognate receptors (ex. TrkB and/or p75) which can then elicit additional signaling pathways associated with cellular protection. This release of BDNF is mediated by a distinct receptor, Pgrmc1. In addition, other membrane-associated progesterone receptors, such as the mPR family of receptors, may elicit the activation of related signaling pathways that help finely regulate the process. In the example illustrated, activation of mPR may lead to activation of ERK1/2, which in turn, has been shown to exert an inhibitory influence on BDNF gene expression.

Possible Homo sapiens genes, matched automatically to the figure's text: PGRMC1, PAQR8, MAPK7, MAPK3, MAPK1, BDNF, BDNF-AS
